L-arginine degradation via AST pathway in Escherichia coli O157:H7

Class: Amino-acid degradation

Sub-pathway: L-glutamate and succinate from L-arginine
Step 1 of 5: Arginine N-succinyltransferase, gene astA (Z2779), UniProt P0AE38, EC 2.3.1.109
  succinyl-CoA + L-arginine = N(2)-succinyl-L-arginine + CoA + H(+) [RHEA:15185]
  Function: Catalyzes the transfer of succinyl-CoA to arginine to produce N(2)-succinylarginine.
  Evidence for the pathway: by sequence model
Step 2 of 5: N-succinylarginine dihydrolase, gene astB (Z2777), UniProt Q7ADE7, EC 3.5.3.23
  N(2)-succinyl-L-arginine + 2 H2O + 2 H(+) = N(2)-succinyl-L-ornithine + 2 NH4(+) + CO2 [RHEA:19533]
  Function: Catalyzes the hydrolysis of N(2)-succinylarginine into N(2)-succinylornithine, ammonia and CO(2).
  Evidence for the pathway: by sequence model
Step 3 of 5: Succinylornithine transaminase, gene astC (Z2780), UniProt Q8X598, EC 2.6.1.81
  N(2)-succinyl-L-ornithine + 2-oxoglutarate = N-succinyl-L-glutamate 5-semialdehyde + L-glutamate [RHEA:16953]
  Cofactors: pyridoxal 5'-phosphate
  Function: Catalyzes the transamination of N(2)-succinylornithine and alpha-ketoglutarate into N(2)-succinylglutamate semialdehyde and glutamate. Can also act as an acetylornithine aminotransferase.
  Evidence for the pathway: by sequence model
Step 4 of 5: N-succinylglutamate 5-semialdehyde dehydrogenase, gene astD (Z2778), UniProt Q7ADE6, EC 1.2.1.71
  N-succinyl-L-glutamate 5-semialdehyde + NAD(+) + H2O = N-succinyl-L-glutamate + NADH + 2 H(+) [RHEA:10812]
  Function: Catalyzes the NAD-dependent reduction of succinylglutamate semialdehyde into succinylglutamate.
  Evidence for the pathway: by sequence model
Step 5 of 5: Succinylglutamate desuccinylase, gene astE (Z2776), UniProt Q8XDZ0, EC 3.5.1.96
  N-succinyl-L-glutamate + H2O = L-glutamate + succinate [RHEA:15169]
  Cofactors: Zn(2+)
  Function: Transforms N(2)-succinylglutamate into succinate and glutamate.
  Evidence for the pathway: by sequence model
